Organism: Myxococcus xanthus (strain DK1622)

Sub-pathway: L-kynurenine from L-tryptophan
Step 1 of 2: Tryptophan 2,3-dioxygenase, gene kynA (MXAN_7400), UniProt Q1CVR6, EC 1.13.11.11
  L-tryptophan + O2 = N-formyl-L-kynurenine [RHEA:24536]
  Cofactors: heme
  Evidence for the pathway: by sequence model

Pathway: L-tryptophan degradation via kynurenine pathway (amino-acid degradation) in Myxococcus xanthus (strain DK1622).
